SCYL3 (Homo sapiens): relations recorded in Comparative Toxicogenomics Database
This database curates links between chemicals and genes. Its gene-to-gene pairs are inferred by rule, often only because both genes are linked to the same chemical, so the cited papers may not show a direct effect.

SCYL3 is affected by (-)-epigallocatechin 3-gallate [PMID 22079256]; CGP 52608 [PMID 28238834]; Lactic Acid [PMID 30851411]; afimoxifene [PMID 21233418]; aflatoxin B1 [PMID 27153756]; benzo[a]pyrene [PMID 27901495]; cadmium atom [PMID 35301059]; cisplatin [PMID 27392435]; copper(II) sulfate [PMID 19549813]; cyclosporin A [PMID 25562108, 27989131]; dicrotophos [PMID 28302478]; estrogen [PMID 21233418]; iron dichloride [PMID 35984750]; methyl methanesulfonate [PMID 23649840]; nickel atom [PMID 23195993]; paracetamol [PMID 21420995]; potassium chromate [PMID 22079256]; valproic acid [PMID 25979313].
SCYL3 is in a complex with RORA.